Ppp1r9a (MGI:MGI:2442401)
Organism: Mus musculus
Type: Gene Ontology causal activity model

Annotated activities:
- Ppp1r9a acts causally upstream of or within neuron projection development [sequence orthology: PMID 16525025]
- Ppp1r9a acts causally upstream of or within calcium-mediated signaling (occurs in parotid duct) [mutant phenotype: PMID 17464283]
- Ppp1r9a acts causally upstream of or within actin filament organization [physical interaction: PMID 15996550]
- Ppp1r9a has protein binding; input Ppp1r9b [physical interaction: PMID 15996550]
- Ppp1r9a has protein binding; input Rac3 [physical interaction: PMID 16525025]
- Ppp1r9a has protein binding; occurs in brain [physical interaction: PMID 17464283]
- Ppp1r9a has protein binding; input Arhgef2 [physical interaction: PMID 15996550]
Other statements:
- Ppp1r9a (located in cortical actin cytoskeleton) [direct assay: PMID 15996550]
- Ppp1r9a (located in cytoskeleton) [sequence orthology: PMID 16525025]
- Ppp1r9a (located in dendritic spine) [direct assay: PMID 15996550]
- Ppp1r9a (located in filopodium) [direct assay: PMID 15996550]
- Ppp1r9a (located in growth cone) [sequence orthology: PMID 16525025]